MNXR106178: Resistance-Nodulation-Cell Division (RND)

Reaction: hydrogencarbonate (MNXM1094693) [side 1] + prostaglandin D3 (MNXM1104732) [side 2] + Glutathionyl-leuc4 (MNXM162246) [side 1] = hydrogencarbonate (MNXM1094693) [side 2] + prostaglandin D3 (MNXM1104732) [side 1] + Glutathionyl-leuc4 (MNXM162246) [side 2]
Mass and charge balanced. Transport between compartments.
Compounds:
- hydrogencarbonate (MNXM1094693; chebi:17544), CHO3, charge -1, SMILES [H]OC(=O)[O-]
- prostaglandin D3 (MNXM1104732; chebi:132149), C20H29O5, charge -1, SMILES CC/C=C\C[C@H](O)/C=C/[C@H]1C(=O)C[C@H](O)[C@@H]1C/C=C\CCCC(=O)[O-]
- Glutathionyl-leuc4 (MNXM162246; biggM:HC02199)
EC numbers: 2.A.60.1.5

The same reaction in each source database:
- BiGG r2281 (Resistance-Nodulation-Cell Division (RND)): Bicarbonate [extracellular] + Glutathionyl-leuc4 [extracellular] + Prostaglandin-d3 [cytosol] = Bicarbonate [cytosol] + Glutathionyl-leuc4 [cytosol] + Prostaglandin-d3 [extracellular]
